A human gene variant entry

Variations:
  mutations; OmimVar: 609678

Networks:
  IgSF CAM signaling (nt06546)

Diseases:
  Tourette syndrome (H00862)
  Trichotillomania (H00864)

The variant described above: SLITRK1 mutation
KEGG variant 114798v1, Homo sapiens
Type: Loss of function
Gene: SLITRK1  SLIT and NTRK like family member 1

References:
  Abelson JF et al. Sequence variants in SLITRK1 are associated with Tourette's syndrome. Science 310:317-20 (2005) doi:10.1126/science.1116502
